Pathway figure: Anti-tumor function of scutellarein in colon cancer
Paper: Scutellarein inhibits the development of colon cancer via CDC4-mediated RAGE ubiquitination. Yuanzhi Li, et al. Int J Mol Med. 2020 Apr;45(4):1059-1072. PMC7053863, F9
Possible Homo sapiens genes, matched automatically to the figure's text: FBXW7, AGER

Caption: Schematic diagram of the anti-tumor function of scutellarein in colon cancer. Scutellarein treatment reduced the expression of RAGE via the CDC4-mediated ubiquitination degradation pathway, which then inhibited cell proliferation, tumorigenesis and induced cell apoptosis in colon cancer. RAGE, receptor for advanced glycation end products; CDC4, cell division control protein 4.
